# copper transport protein
KEGG ortholog K14166
Symbol: ycnJ

Functional classification:
  KEGG Orthology (KO) > Brite Hierarchies > Protein families: signaling and cellular processes > Transporters
  Transporters > Other transporters > Others

Genes in model organisms:
  Bacillus subtilis subsp. subtilis 168: ycnJ

Cross-references:
  COG: COG1276 COG2372

References:
  Chillappagari S et al. Copper acquisition is mediated by YcnJ and regulated by YcnK and CsoR in Bacillus subtilis. J Bacteriol 191:2362-70 (2009) doi:10.1128/JB.01616-08
